(1-(4-fluorophenyl)-4a-methyl-5,6,7,8-tetrahydro-4H-benzo(f)indazol-5-yl)-(4-(trifluoromethyl)phenyl)methanol
Mus musculus, Comparative Toxicogenomics Database, MeSH C548783

(1-(4-fluorophenyl)-4a-methyl-5,6,7,8-tetrahydro-4H-benzo(f)indazol-5-yl)-(4-(trifluoromethyl)phenyl)methanol results in increased expression of mRNA:
- Pck1, Trim63 (PMID 20065017)
